Pathway: tetrahydrofolate interconversion
Organism: Ruegeria sp. (strain TM1040) (Silicibacter sp.)

Class: One-carbon metabolism

Member: Formate--tetrahydrofolate ligase, gene fhs (TM1040_2358), UniProt Q1GE26, EC 6.3.4.3
  (6S)-5,6,7,8-tetrahydrofolate + formate + ATP = (6R)-10-formyltetrahydrofolate + ADP + phosphate [RHEA:20221]
  Evidence for the pathway: by sequence model
Member: Bifunctional protein FolD, gene folD (TM1040_2356), UniProt Q1GE28, EC 1.5.1.5, 3.5.4.9
  (6R)-5,10-methylene-5,6,7,8-tetrahydrofolate + NADP(+) = (6R)-5,10-methenyltetrahydrofolate + NADPH [RHEA:22812]
  (6R)-5,10-methenyltetrahydrofolate + H2O = (6R)-10-formyltetrahydrofolate + H(+) [RHEA:23700]
  Evidence for the pathway: by sequence model
Member: Serine hydroxymethyltransferase, gene glyA (TM1040_1579), UniProt Q1GGA4, EC 2.1.2.1
  (6R)-5,10-methylene-5,6,7,8-tetrahydrofolate + glycine + H2O = (6S)-5,6,7,8-tetrahydrofolate + L-serine [RHEA:15481]
  Cofactors: pyridoxal 5'-phosphate
  Location: Cytoplasm
  Function: Catalyzes the reversible interconversion of serine and glycine with tetrahydrofolate (THF) serving as the one-carbon carrier. This reaction serves as the major source of one-carbon groups required for the biosynthesis of purines, thymidylate, methionine, and other important biomolecules. Also exhibits THF-independent aldolase activity toward beta-hydroxyamino acids, producing glycine and aldehydes, via a retro-aldol mechanism.
  Evidence for the pathway: by sequence model
